Glycerolipid metabolism in Thermotoga sp. RQ7
Subsystem of Gautam2020-Metabolic network of Thermotoga sp. Strain RQ7 (BioModels BIOMD0000001092), a genome-scale metabolic model of Thermotoga sp. RQ7. It holds 3 reactions and 4 genes.
The model assigns no subsystems; reactions are grouped by the KEGG pathway of their KEGG reaction, so a group may be only a fragment of its pathway.

1. Glycerol dehydrogenase, EC 1.1.1.6
   Glycerol + NAD ⇌ Dihydroxyacetone + H + NADH; Nicotinamide adenine dinucleotide - reduced  (cytosol)
   Genes: TRQ7_RS02690

2. Alcohol dehydrogenase (glycerol), EC 1.1.1.72, 1.1.1.21
   D-Glyceraldehyde + H + NADH; Nicotinamide adenine dinucleotide - reduced ⇌ Glycerol + NAD  (cytosol)
   Genes: TRQ7_RS00035 and TRQ7_RS04350

3. Glycerol kinase, EC 2.7.1.30
   ATP + Glycerol → ADP + Glycerol 3-phosphate + H  (cytosol)
   Genes: TRQ7_RS06670